Pyrimidine/purine nucleoside phosphorylase (gene PPNP, UniProt A1A863, HMDBP13340); also called Adenosine phosphorylase, Cytidine phosphorylase, Guanosine phosphorylase, Inosine phosphorylase, Thymidine phosphorylase, Uridine phosphorylase, Xanthosine phosphorylase

Organism: Escherichia coli APEC O1
EC: 2.4.2.1, 2.4.2.2
Specific function: Catalyzes the phosphorolysis of diverse nucleosides, yielding D-ribose 1-phosphate and the respective free bases. Can use uridine, adenosine, guanosine, cytidine, thymidine, inosine and xanthosine as substrates. Also catalyzes the reverse reactions.
Domains: Ppnp (PF06865)

Pathways:
Biosynthesis of secondary metabolites (map01110); Purine metabolism (map00230); Pyrimidine metabolism (map00240)

Associated metabolites:
D-Ribose 1-phosphate

Gene Ontology:
Molecular function: purine-nucleoside phosphorylase activity; pyrimidine-nucleoside phosphorylase activity; thymidine phosphorylase activity; uridine phosphorylase activity; guanosine phosphorylase activity

References:
PMID 17293413